Pathway figure: The biosynthetic pathway for the cyanogenic glucoside dhurrin in sorghum
Paper: Dhurrin Synthesis in Sorghum Is Regulated at the Transcriptional Level and Induced by Nitrogen Fertilization in Older Plants. Peter Kamp Busk, et al. Plant Physiol. 2002 Jul;129(3):1222-1231. PMC166516, F1
